Pathway figure: Production of active vitamin D3
Paper: Sports Health Benefits of Vitamin D. Franklin D. Shuler, et al. Sports Health. 2012 Nov;4(6):496-501. PMC3497950, F1

Caption: Production of active vitamin D3. The storage form of vitamin D, calcidiol, or 25(OH)D (black box) is made following liver hydroxylation of vitamin D3 following dietary ingestion or skin synthesis from ultraviolet B exposure (peak skin production follows a 5- to 10-minute exposure of summertime sun between 10 am and 3 pm [produces about 10 000 IU of vitamin D3]). Active vitamin D produced either locally or through the kidney endocrine pathway has its biological effect by altering gene expression through a specific vitamin D response element.
